# The Spider Insecticidal Neurotoxin Cyrtautoxin (Cyrautoxin) Family (TC 8.B.21)

Transporter Classification Database family. Class 8: Accessory Factors Involved in Transport; subclass 8.B: Ribosomally synthesized protein/peptide toxins/agonists that target channels and carriers. Superfamily: Huwentoxin Superfamily. 14 transport systems.

8.B.21.1.1  Mu-Cyrtautoxin-As1a or ApsIII insecticidal neurotoxin of 37 aas; an atypical knottin. Blocks votage-gated Na+ channels in insects (Skinner et al. 1992). It acts by pluging the outer vestibule of the channel, and also acts in combination with a weak (30%) voltage-independent block of insect voltage-gated calcium (Cav) channels (low-voltage and high-voltage channels). Tested on DUM neurons, it inhibits sodium currents with an IC50 of 540 nM. The solution structure is available (PDB# 2M36).
Example: APSIII of Aptostichus schlingeri [Spiders]
Protein: P49268 - Mu-cyrtautoxin-As1a - Apomastus schlingeri (Trap-door spider) (Aptostichus schlingeri) - Secreted
Structures: 2M36

8.B.21.1.2  Trantula Jingzhaotoxin-59 (JzTx-59) or Theraphotoxin-Cj1a of 78 aas. Possibly related to selenoprotein P (SelP) receptor, a knottin protein (TC family 9.B.87). Fuctions to impair ion channels (Chen et al. 2008).
Example: JzTx-59 of Chilobrachys guangxiensis [Spiders]
Protein: B1P1I0 - U29-theraphotoxin-Cg1a - Chilobrachys guangxiensis (Chinese earth tiger tarantula) (Chilobrachys jingzhao) - 1 TMS - Secreted

8.B.21.1.3  Nemetoxin-Csp1c or toxic peptide C of 39 aas. Causes paralysis to insect larvae such as H.virescens. This knottin toxin of the insecticidal toxin ABC family, is active only on insects.
Example: Nemetoxin of Calisoga sp. [Spiders]
Protein: P60977 - U1-nemetoxin-Csp1b - Calisoga sp. (Spider) - Secreted

8.B.21.1.4  Uncharacterized protein of 65 aas
Example: UP of Genlisea aurea [Plants]
Protein: S8EGJ6 - Uncharacterized protein - Genlisea aurea

8.B.21.1.5  Putative toxin of 93 aas
Example: Toxin of Colletotrichum orbiculare (Cucumber anthracnose fungus) (Colletotrichum lagenarium) [fungi]
Protein: N4VM86 - Uncharacterized protein - Colletotrichum orbiculare (strain 104-T / ATCC 96160 / CBS 514.97 / LARS 414 / MAFF 240422) (Cucumber anthracnose fungus) - 1 TMS

8.B.21.1.6  I superfamily conotoxin of 71 aas
Example: Conotoxin of Conus ebraeus (Hebrew cone) [Animals (molluscs)]
Protein: R4IL03 - I-superfamily conotoxin - Conus ebraeus (Hebrew cone) - 1 TMS

8.B.21.1.7  Putative toxin, CtI-1 of 53 aas
Example: CtI-1 of Dendrolimus kikuchii nucleopolyhedrovirus [Viruses]
Protein: V9LSX2 - DekiORF142 - Dendrolimus kikuchii nucleopolyhedrovirus - 1 TMS

8.B.21.1.8  Kappa conotoxin ViTx of 67 aas and 1 TMS. Inhibits various potassium channels including Kv1.1, Kv1.2, Kv1.3 and Kv1.6 (Robinson and Norton 2014).
Example: ViTx of Conus virgo (Virgin cone)
Protein: VITX (Q7YZS9) - Kappa-conotoxin ViTx - Conus virgo (Virgin cone) - 2 TMS - Secreted

8.B.21.1.9  Kappa conotoxin BTx or BeTx of 70 aas and 1 N-terminal TMS. It is a modulator of potassium channels, specifically up-modulating the calcium and voltage-gated BK channels. It has no effect on single channel conductance, but increases the open probability of BK channels (Fan et al. 2003).
Example: BTx conotoxin of Conus betulinus (Beech cone)
Protein: Q9U3Z3 - Kappa-conotoxin BtX - Conus betulinus (Beech cone) - 1 TMS - Secreted

8.B.21.1.10  Conotoxin Gla-MrII of 94 aas and 1 TMS.
Example: Conotoxin Gla-MrII of Conus marmoreus (Marble cone)
Protein: P69770 - Conotoxin Gla-MrII - Conus marmoreus (Marble cone) - 1 TMS - Secreted

8.B.21.1.11  γ-conotoxin PiVIIA of 25 aas. Micromolar concentrations of PiVIIA increased the magnitude of the macroscopic calcium current in DRG neurons from rats. An increase, even modest of the calcium current, may have a significant impact on the excitability and electrical activity of neurons, and may set up PiVIIA as a member of the pharmacological family of the gamma-conotoxins (Bernáldez et al. 2016).
Example: conotoxin of Conus princeps
Proteins: P0DUW6 - Toxin CcTX-1 - Cyanea capillata (Lion's mane jellyfish) (Cyanea arctica); D0DOW6 - Length: - Conus princeps; P0DOW6 - Gamma-conotoxin PiVIIA - Conus princeps (Prince cone) - Secreted

8.B.21.2.1  Conotoxin of 76 aas.
Example: Conotoxin of Tetrahymena thermophila [Ciliates]
Protein: TTHERM_000193311 (W7XJE7) - Conotoxin protein - Tetrahymena thermophila (strain SB210) - 1 TMS

8.B.21.2.2  Uncharacterized protein of 82 aas and 1 TMS.
Example: UP of Cochliobolus sativus (Common root rot and spot blotch fungus) (Bipolaris sorokiniana)
Protein: M2S406 - Uncharacterized protein - Cochliobolus sativus (strain ND90Pr / ATCC 201652) (Common root rot and spot blotch fungus)

8.B.21.2.3  Uncharacterized protein of 63 aas and possibly one C-terminal TMS.
Example: UP of Kordia sp.
Protein: WP_114903174.1 - hypothetical protein - Kordia sp. SMS9